EC 3.1.4.17, 3',5'-cyclic-nucleotide phosphodiesterase (SABIO-RK enzyme)
Other names: 3',5'-cyclic-nucleotide 5'-nucleotidohydrolase; cyclic 3',5'-mononucleotide phosphodiesterase; PDE; cyclic 3',5'-nucleotide phosphodiesterase; cyclic 3',5'-phosphodiesterase; 3',5'-nucleotide phosphodiesterase; 3':5'-cyclic nucleotide 5'-nucleotidohydrolase; 3',5'-cyclonucleotide phosphodiesterase; cyclic nucleotide phosphodiesterase; 3', 5'-cyclic nucleoside monophosphate phosphodiesterase; 3': 5'-monophosphate phosphodiesterase (cyclic CMP); cytidine 3':5'-monophosphate phosphodiesterase (cyclic CMP); cyclic 3',5-nucleotide monophosphate phosphodiesterase; nucleoside 3',5'-cyclic phosphate diesterase; nucleoside-3',5-monophosphate phosphodiesterase
Class: Hydrolases > Acting on ester bonds > Phosphoric diester hydrolases

Reactions measured:
- Lipoamide + 2-Oxoglutarate <-> CO2 + S-Succinyldihydrolipoamide
- H2O + 3',5'-Cyclic AMP <-> AMP
- H2O + 3',5'-Cyclic GMP <-> GMP
- H2O + 3',5'-Cyclic nucleotide <-> Nucleoside 5'-phosphate
- H2O + Bis-4-nitrophenyl phosphate <-> 4-Nitrophenyl phosphate + p-Nitrophenol